Reaction: 3''-hydroxy-lovastatin acid form = 3''-hydroxy-lovastatin lactone form + H2O
Not balanced or not checked.

The same reaction in each source database:
- BiGG: H+ + 3''-hydroxy-lovastatin acid form = H2O H2O + 3''-hydroxy-lovastatin lactone form

Names: Conversion of 3-hydroxy-lovastatin lactone to acid form

Source identifiers: BiGG 3HLVSTAChep
MetaNetX MNXR153938
